DTMP biosynthesis via salvage pathway in Shigella flexneri

Class: Pyrimidine metabolism

Sub-pathway: dTMP from thymine
Step 1 of 2: Thymidine phosphorylase, gene deoA (SF4414), UniProt Q83P01, EC 2.4.2.4
  thymidine + phosphate = 2-deoxy-alpha-D-ribose 1-phosphate + thymine [RHEA:16037]
  Evidence for the pathway: by sequence model
